Organism: Homo sapiens

Regulation collected from pathway and interaction resources:
FOXP3 (Forkhead box protein P3) regulates transcription of [this gene product] [HTRIdb; PMID 20554955]

Target: C22orf42
Identifier: Q6IC83
Protein name: Uncharacterized protein C22orf42